glycogen biosynthesis locus of Escherichia coli (PUL0605)
=========================================================

Experimentally studied polysaccharide utilization locus (dbCAN-PUL).
Substrate: glycogen
Direction: biosynthesis
Organism: Escherichia coli
Genome: CP025268.1, 3564821-3574189
Loci: CXP41_18685-CXP41_18705
Evidence: RT-PCR, gene deletion mutant and growth assay
PMID: 33101261+21029047
CAZyme families: CBM48|GH13_11,CBM48|GH13_9,GT35,GT5
Paper: Glycogen Metabolism Impairment via Single Gene Mutation in the glgBXCAP Operon Alters the Survival Rate of Escherichia coli Under Various Environmental Stresses. 33101261, Front Microbiol. 2020 Sep 25;11:588099. doi: 10.3389/fmicb.2020.588099. eCollection 2020.

Glycogen is a highly branched polysaccharide that is widely present in all life domains. It has been identified in many bacterial species and functions as an important energy storage compound. In addition, it plays important roles in bacterial transmission, pathogenicity, and environmental viability. There are five essential enzymes (coding genes) directly involved in bacterial glycogen metabolism, which forms a single operon glgBXCAP with a suboperonic promoter in glgC gene in Escherichia coli. Currently, there is no comparative study of how the disruptions of the five glycogen metabolism genes influence bacterial phenotypes, such as growth rate, biofilm formation, and environmental survival, etc. In this study, we systematically and comparatively studied five E. coli single-gene mutants (DeltaglgC, DeltaglgA, DeltaglgB, DeltaglgP, DeltaglgX) in terms of glycogen metabolism and explored their phenotype changes with a focus on environmental stress endurance, such as nutrient deprivation, low temperature, desiccation, and oxidation, etc. Biofilm formation in wild-type and mutant strains was also compared. E. coli wild-type stores the highest glycogen content after around 20-h culture while disruption of degradation genes (glgP, glgX) leads to continuous accumulation of glycogen. However, glycogen primary structure was abnormally changed in DeltaglgP and DeltaglgX. Meanwhile, increased accumulation of glycogen facilitates the growth of E. coli mutants but reduces glucose consumption in liquid culture and vice versa. Glycogen metabolism disruption also significantly and consistently increases biofilm formation in all the mutants. As for environmental stress endurance, glycogen over-accumulating mutants have enhanced starvation viability and reduced desiccation viability while all mutants showed decreased survival rate at low temperature. No consistent results were found for oxidative stress resistance in terms of glycogen metabolism disruptions, though DeltaglgA shows highest resistance toward oxidation with unknown mechanisms. In sum, single gene disruptions in glgBXCAP operon significantly influence bacterial growth and glucose consumption during culture. Accumulation and structure of intracellular glycogen were also significantly altered. In addition, we observed significant changes in E. coli environmental viabilities due to the deletions of certain genes in the operon. Further investigations shall be focused on the molecular mechanisms behind these phenotype changes.

Genes in order:

CXP41_18685, 1-2448 (-): CAZyme, GT35
CXP41_18690, 2467-3900 (-): CAZyme, GT5
CXP41_18695 (glgC), 3900-5195 (-): glucose-1-phosphate adenylyltransferase
CXP41_18700, 5213-7186 (-): CAZyme, CBM48 + GH13_11
CXP41_18705, 7183-9369 (-): CAZyme, CBM48 + GH13_9